MNXR206100: reaction in the MetaNetX namespace

Reaction: alpha,alpha-trehalose (MNXM1364185) = maltose
Mass and charge balanced.

The same reaction in each source database:
- VMH MTI: Trehalose => Maltose
